MNXR149964: R07541

Reaction: gamma-carotene = chlorobactene
Not balanced or not checked.
Compounds:
- gamma-carotene (MNXM1048; chebi:27740), C40H56, charge 0, SMILES CC(C)=CCC/C(C)=C/C=C/C(C)=C/C=C/C(C)=C/C=C/C=C(C)/C=C/C=C(C)/C=C/C1=C(C)CCCC1(C)C
- chlorobactene (MNXM7163; chebi:80167), C40H52, charge 0, SMILES CC(C)=CCC/C(C)=C/C=C/C(C)=C/C=C/C(C)=C/C=C/C=C(C)/C=C/C=C(C)/C=C/C1=C(C)C=CC(C)=C1C

The same reaction in each source database:
- ModelSEED rxn07372 (R07541): gamma-Carotene = 4 H+ + Chlorobactene
